Phospholipid metabolism in Rhodopseudomonas palustris (strain TIE-1)

Class: Lipid metabolism

Member: Phosphate acyltransferase, gene plsX (Rpal_3019), UniProt B3QJL9, EC 2.3.1.274
  a fatty acyl-[ACP] + phosphate = an acyl phosphate + holo-[ACP] [RHEA:42292]
  Location: Cytoplasm
  Function: Catalyzes the reversible formation of acyl-phosphate (acyl-PO(4)) from acyl-[acyl-carrier-protein] (acyl-ACP). This enzyme utilizes acyl-ACP as fatty acyl donor, but not acyl-CoA.
  Evidence for the pathway: by sequence model
Member: Glycerol-3-phosphate acyltransferase, gene plsY (Rpal_3529), UniProt B3Q9X6, EC 2.3.1.275
  an acyl phosphate + sn-glycerol 3-phosphate = a 1-acyl-sn-glycero-3-phosphate + phosphate [RHEA:34075]
  Location: Cell inner membrane; Multi-pass membrane protein
  Function: Catalyzes the transfer of an acyl group from acyl-phosphate (acyl-PO(4)) to glycerol-3-phosphate (G3P) to form lysophosphatidic acid (LPA). This enzyme utilizes acyl-phosphate as fatty acyl donor, but not acyl-CoA or acyl-ACP.
  Evidence for the pathway: by sequence model
